# PURA (purine rich element binding protein A)

Organism: Homo sapiens
Source: OmniPath curated transcription factor targets

Targets, with the resources that list them (4):
- AR (androgen receptor): CollecTRI, DoRothEA, DoRothEA-A, ExTRI, GEREDB, HTRI, HTRIdb, TRRUST; PMID 18413735, 19790234
- FAS (Fas cell surface death receptor): CollecTRI, DoRothEA, GEREDB, TRRUST; PMID 10903433
- ERBB2 (erb-b2 receptor tyrosine kinase 2): CollecTRI, DoRothEA, ExTRI, TRRUST; PMID 22899247
- PCNA (proliferating cell nuclear antigen): CollecTRI, DoRothEA, GEREDB, TRRUST; PMID 18386260
